MNXR205527: reaction in the MetaNetX namespace

Reaction: (4E,7E,10E)-hexadeca-4,7,10-trienoyl-CoA + O2 = 2E,4Z,7Z,10Z-hexadecatetraenoyl-CoA + 4 H(+) + H2O2
Mass and charge balanced.
Compounds:
- (4E,7E,10E)-hexadeca-4,7,10-trienoyl-CoA (MNXM1554377; hmdb:HMDB0301280), C37H60N7O17P3S, charge 0, SMILES CCCCCC=CCC=CCC=CCCC(=O)SCCNC(=O)CCNC(=O)C(O)C(C)(C)COP(=O)(O)OP(=O)(O)OCC1OC(N2C=NC3=C(N)N=CN=C32)C(O)C1OP(=O)(O)O
- O2 (MNXM735438; chebi:15379), O2, charge 0, SMILES O=O
- 2E,4Z,7Z,10Z-hexadecatetraenoyl-CoA (MNXM1560323; vmhM:CE2441), C37H54N7O17P3S, charge -4, SMILES CCCCCC=CCC=CCC=CC=CC(=O)SCCN=C([O-])CCN=C([O-])C(O)C(C)(C)COP(=O)(O)OP(=O)(O)OCC1OC(N2C=NC3=C(N)N=CN=C32)C(O)C1OP(=O)([O-])[O-]
- H(+) (MNXM1; mnx:PROTON), H, charge 1, SMILES [H+]
- H2O2 (MNXM732620; chebi:16240), H2O2, charge 0, SMILES [H]OO[H]

The same reaction in each source database:
- VMH HMR_3456: O2 + 4Z,7Z,10Z-hexadecatrienoyl-CoA => Hydrogen peroxide + 2E,4Z,7Z,10Z-hexadecatetraenoyl-CoA
- VMH RE2994X: O2 + 4Z,7Z,10Z-hexadecatrienoyl-CoA => Hydrogen peroxide + 2E,4Z,7Z,10Z-hexadecatetraenoyl-CoA
